iEcolC_1368: 4 hydroxyphenylacetate catabolism
Organism: Escherichia coli ATCC 8739
9 reactions and 8 genes.

1. 4 hydroxyphenylacetate 3 monooxygenase nadh (HPA3MO), EC 1.14.14.9
   4-Hydroxyphenylacetate + H+ + NADH + O2 => 3-4-Dihydroxyphenylacetate + H2O + NAD+  (cytosol)
   Genes: EcolC_3711 or EcolC_3710
   MetaNetX MNXR95019

2. 3 4 dihydroxyphenylacetate 2 3 dioxygenase (DHPDO), EC 1.13.11.15
   3-4-Dihydroxyphenylacetate + O2 => 2-Hydroxy-5-carboxymethylmuconate-Semialdehyde + H+  (cytosol)
   Genes: EcolC_3704
   Rhea 15635, 15633; KEGG R03303; MetaNetX MNXR94835

3. 4 carboxy 2 hydroxymuconate 6 semialdehyde dehydrogenase (CMCMSAD), EC 1.1.1.312, 1.2.1.60
   2-Hydroxy-5-carboxymethylmuconate-Semialdehyde + H2O + NAD+ => 5-Carboxymethyl-2-hydroxymuconate + 2 H+ + NADH  (cytosol)
   Genes: EcolC_3703
   Rhea 15682, 15681; KEGG R04418; MetaNetX MNXR94997

4. 5 carboxymethyl 2 hydroxymuconate delta isomerase (CMHMI), EC 5.3.3.10
   5-Carboxymethyl-2-hydroxymuconate => 5-Carboxy-2-oxohept-3-enedioate  (cytosol)
   Genes: EcolC_3705
   KEGG R04379; MetaNetX MNXR142618

5. 5 carboxy 2 oxohept 3 enedioate decarboxylation (OPTCCL)
   5-Carboxy-2-oxohept-3-enedioate + H+ => 2-Hydroxyhepta-2-4-dienedioate + CO2  (cytosol)
   Genes: EcolC_3702
   MetaNetX MNXR142617

6. 2hh24dd hydratase (2HH24DDH)
   2-Hydroxyhepta-2-4-dienedioate + H2O => 4-Hydroxy-2-ketopimelate  (cytosol)
   Genes: EcolC_3706
   MetaNetX MNXR94799

7. 4h2kpi Lyase (4H2KPILY), EC 4.1.2.52
   4-Hydroxy-2-ketopimelate => Pyruvate + Succinic semialdehyde  (cytosol)
   Genes: EcolC_3707
   Rhea 25788, 25791; KEGG R01645; MetaNetX MNXR95000

8. 4 hydroxyphenylacetate 3 monooxygenase FADH2 (4HOXPACMOF), EC 1.14.14.9
   4-Hydroxyphenylacetate + FADH2 + O2 => 3-4-Dihydroxyphenylacetate + FAD + H2O  (cytosol)
   Genes: EcolC_3710
   MetaNetX MNXR95018

9. FAD reductase (FADRx_copy2), EC 1.5.1.37, 1.5.1.36, 1.5.1.45
   FAD + H+ + NADH => FADH2 + NAD+  (cytosol)
   Genes: EcolC_3711
   Rhea 30150, 30149; KEGG R09748; MetaNetX MNXR99215

Genes: EcolC_3704, EcolC_3702, EcolC_3703, EcolC_3711, EcolC_3710, EcolC_3705, EcolC_3707, EcolC_3706